(11S)-HpDHA (cpd45950) in ModelSEED biochemistry

formula C22H31O4, charge -1, mass 359.484; SMILES CC/C=C\C/C=C\C/C=C\CC(/C=C/C=C\C/C=C\CCC(=O)[O-])OO; InChIKey HSHRTZVKQSPCGR-BGKMTWLOSA-M

Synonyms: (11S)-HpDHE; (4Z,7Z,9E,11S,13Z,16Z,19Z)-11-hydroperoxydocosa-4,7,9,13,16,19-hexaenoic acid; (4Z,7Z,9E,11S,13Z,16Z,19Z)-11-hydroperoxydocosahexaenoate; (4Z,7Z,9E,11S,13Z,16Z,19Z)-11-hydroperoxydocosahexaenoic acid; (4Z,7Z,9E,11S,13Z,16Z,19Z)-111-hydroperoxydocosa-4,7,9,13,16,199-hexaenoate

MetaCyc CPD-26020

Formed in:
- O2 + Docosahexaenoic acid => (11S)-HpDHA (rxn58607)
- H2O + 11-HDoHE => 2 GSH + (11S)-HpDHA (rxn59774)